Disease: Filariasis
KEGG disease H02028
Category: Parasitic infectious disease

Lymphatic filariasis, onchocerciasis, mansonelliasis and loiasis caused by parasitic roundworms (nematodes) called filariae are diseases of tropical and subtropical countries causing high morbidity.

[Pathogens]
  Wuchereria bancrofti
  Brugia malayi
  Brugia timori
  Onchocerca volvulus
  Loa loa
  Mansonella perstans

[Subgroups]
  Mansonelliasis
  Lymphatic filariasis
  Onchocerciasis
  Loiasis

[Classification]
  Human diseases in ICD-11 classification > 01 Certain infectious or parasitic diseases > Parasitic diseases > Helminthiases > Diseases due to nematodes > 1F66  Filariasis
  Genome-based classification of infectious diseases > Parasitic infections (animals) > Infections caused by nematodes

[Cross-references]
  ICD-11: 1F66
  MeSH: D005368

[References]
  Develoux M et al. Imported filariasis in Europe: A series of 31 cases from Metropolitan France. Eur J Intern Med 37:e37-e39 (2017) doi:10.1016/j.ejim.2016.09.021
